D-glycero-D-galacto-heptose 7-phosphate (cpd47839) in ModelSEED biochemistry

formula C7H13O10P, charge -2, mass 288.147; SMILES O=P([O-])([O-])OC[C@@H](O)[C@H]1OC(O)[C@H](O)[C@@H](O)[C@H]1O; InChIKey SDADNVAZGVDAIM-ZMKYHYQQSA-L

Synonyms: C-6''-deamino-C-6''-hydroxy-destomic aldehyde 7-phosphate

MetaCyc CPD-25598

Formed in:
- Sedoheptulose7-phosphate <=> D-glycero-D-galacto-heptose 7-phosphate (rxn60339)
Consumed in:
- ATP + D-glycero-D-galacto-heptose 7-phosphate <=> ADP + H+ + D-glycero-alpha-D-galacto-heptose 1,7-bisphosphate (rxn59570)